NSC 652287
Homo sapiens, Comparative Toxicogenomics Database, MeSH C118989

NSC 652287 results in increased expression of mRNA:
- BAX, CDKN1A, MDM2 (PMID 21109480)

NSC 652287 results in increased expression of protein:
- MDM2 (PMID 21109480)

NSC 652287 results in increased expression of protein mutant form:
- TP53 (PMID 21109480)

NSC 652287 results in increased phosphorylation of protein mutant form:
- TP53 (PMID 21109480)

Interactions in context:
- TP53 protein affects the reaction [NSC 652287 results in increased expression of MDM2 mRNA] (PMID 21109480)
- TP53 protein promotes the reaction [NSC 652287 results in increased expression of MDM2 protein] (PMID 21109480)
